Reaction: hexanedioyl-CoA (MNXM1104115) + O2 (MNXM735438) + H2O (WATER) = 3-hydroxyadipyl-CoA (MNXM1363952) + H2O2 (MNXM732620)
Mass and charge balanced.
Compounds:
- hexanedioyl-CoA (MNXM1104115; chebi:76327), C27H39N7O19P3S, charge -5, SMILES CC(C)(COP(=O)([O-])OP(=O)([O-])OC[C@H]1O[C@@H](N2C=NC3=C2N=CN=C3N)[C@H](O)[C@@H]1OP(=O)([O-])[O-])[C@@H](O)C(=O)NCCC(=O)NCCSC(=O)CCCCC(=O)[O-]
- O2 (MNXM735438; chebi:15379), O2, charge 0, SMILES O=O
- H2O (WATER; mnx:WATER), H2O, charge 0, SMILES [H]O[H]
- 3-hydroxyadipyl-CoA (MNXM1363952; chebi:70990), C27H39N7O20P3S, charge -5, SMILES CC(C)(COP(=O)([O-])OP(=O)([O-])OC[C@H]1O[C@@H](N2C=NC3=C2N=CN=C3N)[C@H](O)[C@@H]1OP(=O)([O-])[O-])[C@@H](O)C(=O)NCCC(=O)NCCSC(=O)CC(O)CCC(=O)[O-]
- H2O2 (MNXM732620; chebi:16240), H2O2, charge 0, SMILES [H]OO[H]

The same reaction in each source database:
- BiGG: Hydrogen peroxide + 3-Hydroxy-Adipoyl Coenzyme A = H2O H2O + O2 O2 + Adipoyl-CoA; 5-Carboxypentanoyl-CoA
- VMH: O2 + Water + adipoylcoa => Hydrogen peroxide + 3-Hydroxy-Adipoyl Coenzyme A

Names: Formation of 3-Hydroxy-Adipoyl Coa

Source identifiers: BiGG 3HADICOAx, VMH 3HADICOAx
MetaNetX MNXR153931
